IL-12 signaling pathway(JAK2 TYK2 STAT4) ( IL-12 signaling(JAK2 TYK2 STAT4) )

Organism: Homo sapiens
Source: INOH (Pathway Commons 12) MI0027463

References, PMID: 12948519, 15722191, 10415122

Steps in order:

Step 1: Binding
IL-12 [extracellular] + IL-12R-b1 [plasma membrane (integral to plasma membrane)] + IL-12R-b2 [plasma membrane (integral to plasma membrane)] => IL-12:JAK2:IL-12R:TYK2 [plasma membrane]
Where:
  IL-12 = complex of p40, p35
  p40: any of IL12B
  p35: any of IL12A
  IL-12R-b1: any of IL12RB1
  IL-12R-b2: any of IL12RB2
  IL-12:JAK2:IL-12R:TYK2 = complex of IL-12, JAK1:IL-12R:TYK2 {form 2}
  JAK1:IL-12R:TYK2 {form 2} = complex of IL-12R {form 1}, TYK2, JAK2
  IL-12R {form 1} = complex of IL-12R-b2, IL-12R-b1
  TYK2: any of TYK2
  JAK2: any of JAK2
References, PMID: 12948519
Leads to: step 2

Step 2: Autophosphorylation
JAK2 + TYK2 => TYK2_p {phosphorylated} + JAK2_p {phosphorylated}
Takes place in: plasma membrane (extrinsic to internal side of plasma membrane)
Where:
  TYK2_p: any of TYK2
  JAK2_p: any of JAK2
References, PMID: 12948519, 15722191, 9287210, 15541651
Leads to: step 3

Step 3: Phosphorylation reaction
IL-12R-b2 => IL-12R-b2_p {phosphorylated at 800}
Takes place in: plasma membrane (integral to plasma membrane)
Catalyst: JAK2_p {phosphorylated} [plasma membrane (extrinsic to internal side of plasma membrane)] | TYK2_p {phosphorylated} [plasma membrane (extrinsic to internal side of plasma membrane)]
Where:
  IL-12R-b2_p: any of IL12RB2
References, PMID: 12948519, 15722191, 12805384
Leads to: step 4

Step 4: Binding
STAT4 [cytosol] + IL-12R-b2_p {phosphorylated at 800} [plasma membrane (integral to plasma membrane)] => JAK1:IL-12R:TYK2:STAT4 {form 1} [plasma membrane]
Where:
  STAT4: any of STAT4
  JAK1:IL-12R:TYK2:STAT4 {form 1} = complex of STAT4, IL-12R {form 2}, JAK2_p {phosphorylated}, TYK2_p {phosphorylated}
  IL-12R {form 2} = complex of IL-12R-b1, IL-12R-b2_p {phosphorylated at 800}
References, PMID: 12948519, 15722191, 12805384, 10415122
Leads to: step 5

Step 5: Phosphorylation reaction
STAT4 => STAT4_p {phosphorylated at 693}
Takes place in: plasma membrane (extrinsic to internal side of plasma membrane)
Catalyst: TYK2_p {phosphorylated} | JAK2_p {phosphorylated}
Where:
  STAT4_p: any of STAT4
References, PMID: 12948519, 10415122
Leads to: step 6

Step 6: Dissociation
JAK1:IL-12R:TYK2:STAT4 {form 2} [plasma membrane] => JAK1:IL-12R:TYK2 {form 1} [plasma membrane] + STAT4_p {phosphorylated at 693} [cytosol]
Where:
  JAK1:IL-12R:TYK2:STAT4 {form 2} = complex of TYK2_p {phosphorylated}, STAT4_p {phosphorylated at 693}, JAK2_p {phosphorylated}, IL-12R {form 2}
  JAK1:IL-12R:TYK2 {form 1} = complex of TYK2_p {phosphorylated}, JAK2_p {phosphorylated}, IL-12R {form 2}
References, PMID: 12948519, 12039028, 12805384
Leads to: step 7

Step 7: Binding
STAT4_p {phosphorylated at 693} + STAT4_p {phosphorylated at 693} => STAT4 homodimer
Takes place in: cytosol
Where:
  STAT4 homodimer = complex of STAT4_p {phosphorylated at 693}, STAT4_p {phosphorylated at 693}
References, PMID: 12948519, 12805384
Leads to: step 8

Step 8: Translocation
STAT4 homodimer [cytosol] => STAT4 homodimer [nucleus]
References, PMID: 12805384, 15004198
Leads to: step 9

Step 9: Binding
GAS (IGS_0000018) (DNA) [chromatin] + STAT4 homodimer [nucleus] => STAT4 homodimer:GAS [nucleus]
Where:
  STAT4 homodimer:GAS = complex of GAS (IGS_0000018) (DNA), STAT4 homodimer
References, PMID: 15004198, 9144409

Participating genes (8): IGS_0000018, IL12A, IL12B, IL12RB1, IL12RB2, JAK2, STAT4, TYK2